# hsa-miR-1277-3p

Organism: Homo sapiens
Source: DIANA-TarBase

Experimentally supported targets (15):
- OVOL2 (ovo like zinc finger 2)
- RNF139 (ring finger protein 139)
- RIC1 (RIC1 partner of RAB6A GEF complex)
- PHF2 (PHD finger protein 2)
- BIRC3 (baculoviral IAP repeat containing 3)
- SERTAD2 (SERTA domain containing 2)
- POGZ (pogo transposable element derived with ZNF domain)
- CAPZA1 (capping actin protein of muscle Z-line subunit alpha 1)
- FAM217B (family with sequence similarity 217 member B)
- TNPO1 (transportin 1)
- TSPYL5 (TSPY like 5)
- KLHL2 (kelch like family member 2)
- PER2 (period circadian regulator 2)
- CHST1 (carbohydrate sulfotransferase 1)
- IRF4 (interferon regulatory factor 4)
